Pathway figure: Transcriptional control of spermatogonial maintenance and differentiation
Paper: Transcriptional control of spermatogonial maintenance and differentiation. Hye-Won Song, et al. Semin Cell Dev Biol. ;0:14-26. PMC4043860, F2
Candidate Homo sapiens genes, from OCR of the figure and alias matching: GDNF, FGF2, GFRA1, RET, POU3F1, ID4, ETV5, FOXO1, POU5F1, LHX1, BCL6B

Caption: Transcription factors that promote SSC maintenance are shown in green boxes. The signaling pathways depicted as upregulating these transcription factors act by increasing the expression of the genes encoding them. An asterisk denotes a case where the subcellular localization of a transcription factor is altered by a signaling pathway.
